MNXR184995: reaction in the MetaNetX namespace

Reaction: NADH + CO2 + NH4(+) = a tetrahydrofolate + glycine + NAD(+)
Not balanced or not checked.
Compounds:
- NADH (MNXM10; chebi:57945), C21H27N7O14P2, charge -2, SMILES NC(=O)C1=CN([C@@H]2O[C@H](COP(=O)([O-])OP(=O)([O-])OC[C@H]3O[C@@H](N4C=NC5=C4N=CN=C5N)[C@H](O)[C@@H]3O)[C@@H](O)[C@H]2O)C=CC1
- CO2 (MNXM13; chebi:16526), CO2, charge 0, SMILES O=C=O
- NH4(+) (MNXM729302; chebi:28938), H4N, charge 1, SMILES [H][N+]([H])([H])[H]
- a tetrahydrofolate (MNXM13027; metacycM:THF-GLU-N), C19H21N7O5*, charge -1, SMILES [*]C(=O)CC[C@H](NC(=O)C1=CC=C(NC[C@H]2CNC3=C(N2)C(=O)NC(N)=N3)C=C1)C(=O)[O-]
- glycine (MNXM29; chebi:57305), C2H5NO2, charge 0, SMILES [NH3+]CC(=O)[O-]
- NAD(+) (MNXM8; chebi:57540), C21H26N7O14P2, charge -1, SMILES NC(=O)C1=CC=C[N+]([C@@H]2O[C@H](COP(=O)([O-])OP(=O)([O-])OC[C@H]3O[C@@H](N4C=NC5=C4N=CN=C5N)[C@H](O)[C@@H]3O)[C@@H](O)[C@H]2O)=C1

The same reaction in each source database:
- ModelSEED rxn43154: NAD + Glycine + THF-GLU-N = NADH + CO2 + NH3
